fujikurins biosynthetic gene cluster (FunBGCs FBGC00282)

Organism: Fusarium fujikuroi IMI 58289
Core enzymes: HR-PKS

Genes, in cluster order
- PKS19 (FFUJ_12239; XP_023434455.1; 2476 aa, -): polyketide synthase PKS19
- FFUJ_12240 (XP_023434456.1; 346 aa, +): trans-acting enoylreductase FFUJ_12240
- FFUJ_12241 (XP_023434457.1; 295 aa, +): alpha/beta hydrolase fold protein FFUJ_12241
- FFUJ_12242 (XP_023434458.1; 465 aa, -): major facilitator superfamily transporter FFUJ_12242
- FFUJ_12243 (XP_023434459.1; 413 aa, +): transcription factor FFUJ_12243
- FFUJ_12244 (XP_023434460.1; 558 aa, +): cytochrome P450 monooxygenase FFUJ_12244

References: PMID 26192387, doi:10.1021/np5008137